rno-miR-146b-5p
Rattus norvegicus, miRTarBase

Content: experimentally tested microRNA to target interactions; genes are those of the organism named

Repressed targets with strong evidence (2):
- Klf4 (KLF transcription factor 4): Luciferase reporter assay, qRT-PCR, Western blot; PMID 27740527
- Fn1 (fibronectin 1): Luciferase reporter assay, qRT-PCR (site TTCTGCTCTGGAGTCAAGTTCTCA); PMID 32938376
